Exchange and demand reactions in Corynebacterium striatum
Subsystem of iCstrKCNa01FB23 (BioModels MODEL2304270005), a genome-scale metabolic model of Corynebacterium striatum. It holds 168 reactions.

Boundary reactions, extracellular space, both ways: D-Glucose; H2O; 2-Dehydro-D-gluconate; H+; 3,4-Dihydroxybenzoate; L-Leucine; 3 Hydroxyphenylacetic acid C8H8O3; 3-Methylbutanoic acid; L-alanine-D-glutamate-meso-2,6-diaminoheptanedioate; 4-Hydroxybenzoate; L-Alanine; 4-Hydroxy-L-threonine; Chloride; L-alanine-D-glutamate-meso-2,6-diaminoheptanedioate-D-alanine; 5-Dehydro-D-gluconate; 5-Methylthio-D-ribose; L-Arabinose; L Arabinitol; 4-Aminobutanoate; Acetaldehyde; N-Acetyl-D-glucosamine; Choline; Phosphate; R Acetoin; Acetyl-cystine-bimane; Inosine; Ammonium; Adenine; 2-Oxoglutarate; L-Malate; L-Asparagine; D-Alanine; L-Glutamine; Glycine; L-Serine; L-Threonine; L-Arginine; Cys-Gly; Maltose; N-Acetyl-D-glucosamine(anhydrous)N-Acetylmuramic acid; Fe3+; L-Lysine; Ornithine; L-Aspartate; L-Phenylalanine; Arsenite; Arsenate; Potassium; L-Proline; Beta-Alanine; Bimane; Calcium; Catechol; Citrate; Magnesium; Mn2+; Co2+; Zinc; Succinate; Formate; CMP; CO2; Cu2+; Cu+; O2; L-Glutamate; Decanoate (n-C10:0); Deoxycytidine; 2-Dehydro-3-deoxy-D-gluconate; D-Lactate; Deoxyribose; D-Serine; Hexadecenoate (n-C16:1); Octadecenoate (n-C18:1); Tetradecanoate (n-C14:0); Ethanolamine; Fe2+; Enterochelin; Fe-enterobactin; Ferulate; Folate; D-Fructose; Fumarate; D-Galactose; Beta D-Galactose; D-Glucosamine; D-Gluconate; D Gluconate; Glycerol 3-phosphate; D-Glyceraldehyde; Glycine betaine; Glycolate; Glycerol; Guanine; Carbonic acid; Hydrogen sulfide; 3-hydroxycinnamic acid; Protoheme; L-Histidine; 4-Hydroxyphenylacetate; 3-(3-hydroxy-phenyl)propionate; Hypoxanthine; Taurine; Indole 3 acetaldehyde; L-Idonate; L-Isoleucine; Myo-Inositol; Lactose; L-Lactate; Maltoheptaose; Maltohexaose; D-Mannose 1-phosphate; D-Mannose; L-Methionine; S-Methyl-L-methionine; Molybdate; Nitrogen; Nicotinamide; Nitrite; UMP; Nitrate; Nitric oxide; Uridine; Undecaprenyl diphosphate galactose-rhamnose-mannose-abequose-acetyl; Octanoate (n-C8:0); Phenylacetaldehyde; Phenylacetic acid; (R)-Pantothenate; Propionate (n-C3:0); L-Prolinylglycine; D-O-Phosphoserine; Putrescine; Sulfate; L-Tryptophan; L-Tyrosine; L-Valine; Raffinose; Spermidine; Urea; D-Ribose; Salmochelin-S4-Fe-III; Salmochelin-S4; Shikimate; Sulfite; Sulfur; Sucrose; Tetrathionate; Trehalose; Thiosulfate; Uracil.
Boundary reactions, extracellular space, both ways: Vanillin; Vanillate; Xanthine; D-Xylose; Nicotinate; L-Cysteine; Pyruvate; 4-Aminobenzoate; Riboflavin; Sodium; Nickel; Biotin.
Boundary reactions, cytosol, leaves the system: 4-Hydroxy-benzyl alcohol; 5'-deoxyribose; Lipoate (protein bound); Molybdopterin cytosine dinucleotide; (2R,4S)-2-methyl-2,3,3,4-tetrahydroxytetrahydrofuran; Siroheme.